MNXR108067: ATP:beta-adrenergic-receptor phosphotransferase

Reaction: beta-Adrenergic receptor (MNXM16265) + H(+) (MNXM1) + ATP (MNXM3) = ADP (MNXM40333) + Phospho-beta-adrenergic receptor (MNXM93809)
Mass and charge balanced.
Compounds:
- beta-Adrenergic receptor (MNXM16265; keggC:C01141), C4H6N2O3*2, charge 0, SMILES [*]NC(=O)[C@H](CO)NC([*])=O
- H(+) (MNXM1; mnx:PROTON), H, charge 1, SMILES [H+]
- ATP (MNXM3; chebi:30616), C10H12N5O13P3, charge -4, SMILES NC1=NC=NC2=C1N=CN2[C@@H]1O[C@H](COP(=O)([O-])OP(=O)([O-])OP(=O)([O-])[O-])[C@@H](O)[C@H]1O
- ADP (MNXM40333; chebi:456216), C10H12N5O10P2, charge -3, SMILES NC1=NC=NC2=C1N=CN2[C@@H]1O[C@H](COP(=O)([O-])OP(=O)([O-])[O-])[C@@H](O)[C@H]1O
- Phospho-beta-adrenergic receptor (MNXM93809; keggC:C04141), C4H7N2O6P*2, charge 0, SMILES [*]NC(=O)[C@H](COP(=O)(O)O)NC([*])=O
EC numbers: 2.7.11.15 ([beta-adrenergic-receptor] kinase)

The same reaction in each source database:
- KEGG R03274 (ATP:beta-adrenergic-receptor phosphotransferase): ATP + beta-Adrenergic receptor <=> ADP + Phospho-beta-adrenergic receptor
- ModelSEED rxn06357 (ATP:beta-adrenergic-receptor phosphotransferase; R03274): ATP + beta-Adrenergic receptor = ADP + H+ + Phospho-beta-adrenergic receptor
